UDP-GalNAc (cpd35508) in ModelSEED biochemistry

formula C17H25N3O17P2, charge -2, mass 605.342; SMILES CC(=O)N[C@H]1[C@@H](OP(=O)([O-])OP(=O)([O-])OC[C@H]2O[C@@H](n3ccc(=O)[nH]c3=O)[C@H](O)[C@@H]2O)O[C@H](CO)[C@H](O)[C@@H]1O; InChIKey LFTYTUAZOPRMMI-NESSUJCYSA-L

Synonyms: Uridine 5'-diphospho-N-acetylgalactosamine; uridine 5'-[3-(2-acetamido-2-deoxy-alpha-D-galactopyranosyl) diphosphate]

MetaCyc CPD-14795; ChEBI 67138

Formed in:
- UTP + H+ + N-Acetyl-D-galactosamine 1-phosphate <=> PPi + UDP-GalNAc (rxn40781, EC 2.7.7.83)
- UDP-N-acetylglucosamine <=> UDP-GalNAc (rxn44937, EC 5.1.3.7)
Consumed in:
- GD3 + UDP-GalNAc <=> UDP + H+ + Ganglioside-GD2 (rxn41155, EC 2.4.1.92)
- Glc-GalNAc-P-Gro-P-ManNAc-GlcNAc-PP-undecaprenol + UDP-GalNAc <=> H+ + UMP + (1-O-phosphoryl-N-acetyl-beta-D-galactosaminyl)-(1->6)-beta-D-glucosyl-(1->3)-(1-O-phosphoryl-N-acetyl-beta-D-galactosaminyl)-sn-glycerophospho-4-O-N-acetyl-beta-D-mannosaminyl-(1->4)-N-acetyl-alpha-D-glucosaminyl-diphospho-ditrans,octacis-undecaprenol (rxn41201)
- UDP-GalNAc + CPD-19329 <=> UDP + H+ + CPD-19337 (rxn42071)
- UDP-GalNAc + GlcA-GalNAc-GlcA-Gal-Gal-Xyl-Proteins <=> UDP + H+ + GalNAc-GlcA-GalNAc-GlcA-Gal-Gal-Xyl-Pr (rxn42167, EC 2.4.1.175)
- UDP-GalNAc + (Rib-ol)-P-Glc-AATGal-PP-undecaprenol <=> UDP + H+ + GalNAc-(Rib-ol)-P-Glc-AATGal-PP-undecaprenol (rxn42190)
- N-acetylgalactosaminyl-alpha1,3-N,N'-diacetylbacillosaminyl-alpha1-diphospho-di-trans,octa-cis-undecaprenol + UDP-GalNAc <=> UDP + H+ + (N-acetylgalactosaminyl)2-N,N'-diacetylbacillosaminyl-diphospho-di-trans,octa-cis-undecaprenol (rxn42361, EC 2.4.1.291)
- Globoside + UDP-GalNAc <=> UDP + H+ + Forssman hapten (rxn42491, EC 2.4.1.88)
- N-Acetyl-alpha-D-galactosaminyl-diphospho-ditrans,octacis-undecaprenol + UDP-GalNAc <=> UDP + H+ + alpha-D-GalNAc-(1->3)-alpha-D-GalNAc-diphospho-ditrans,octacis-undecaprenol (rxn42570, EC 2.4.1.306)
- H2O + 2 NAD-P-OR-NOP + UDP-GalNAc <=> 3 H+ + UDP-N-acetyl-D-galactosaminuronic acid + 2 NADH-P-OR-NOP (rxn43235)
- UDP-GalNAc + bGlucNAc-14-Man-R <=> UDP + H+ (rxn43546, EC 2.4.1.313)
- Lactosyl-Ceramides + UDP-GalNAc <=> UDP + H+ + GA2 (rxn43808)
- alpha-L-Fucosyl-(1->2)-D-galactosyl-R + UDP-GalNAc <=> UDP + H+ + N-Acetyl-alpha-D-galactosaminyl-(1,3)-[alpha-L-fucosyl-(1,2)]-D- galactoside (rxn43995, EC 2.4.1.40)
- GlcA-Gal-Gal-Xyl-Proteins + UDP-GalNAc <=> UDP + H+ (rxn44129, EC 2.4.1.174)
- di-trans,poly-cis-Undecaprenyl phosphate + UDP-GalNAc <=> UMP + N-Acetyl-alpha-D-galactosaminyl-diphospho-ditrans,octacis-undecaprenol (rxn44193, EC 2.7.8.40)
- NeuAc-alpha2->8NeuAc-alpha2->8NeuAc2->3LacCer + UDP-GalNAc <=> UDP + H+ + Ganglioside-GT2 (rxn44343)
- N,N'-diacetylbacillosaminyl-alpha1-diphospho-di-trans,octa-cis-undecaprenol + UDP-GalNAc <=> UDP + H+ + N-acetylgalactosaminyl-alpha1,3-N,N'-diacetylbacillosaminyl-alpha1-diphospho-di-trans,octa-cis-undecaprenol (rxn44469, EC 2.4.1.290)
- Trihexosylceramide + UDP-GalNAc <=> UDP + H+ + Globoside (rxn44647, EC 2.4.1.79)
- prenyl-P-P-GlcNAc-ManNAc-P-Gro + UDP-GalNAc <=> H+ + UMP + (1-O-phosphoryl-N-acetyl-beta-D-galactosaminyl)-sn-glycerophospho-4-O-N-acetyl-beta-D-mannosaminyl-(1->4)-N-acetyl-alpha-D-glucosaminyl-diphospho-ditrans,octacis-undecaprenol (rxn44724)
- N-Acetyl-beta-D-glucosaminyl-glycopeptide + UDP-GalNAc <=> UDP + H+ + CPD-8945 (rxn45077, EC 2.4.1.244)
- N-Acetyl-alpha-D-galactosaminyl-diphospho-ditrans,octacis-undecaprenol + UDP-GalNAc <=> UDP + H+ + N-acetyl-alpha-D-galactosaminyl-(1->6)-N-acetyl-alpha-D-galactosaminyl-diphospho-ditrans,octacis-undecaprenol (rxn45100)
- GM3 + UDP-GalNAc <=> UDP + H+ + N-Acetyl-D-galactosaminyl-1,4-beta-N-acetylneuraminyl-2,3-alpha-D-galactosyl-1,4-beta-D-glucosylceramide (rxn46206, EC 2.4.1.165)
- UDP-GalNAc + Type-1-H-Antigen <=> UDP + H+ + Type-1-A-antigen (rxn46844)
- UDP-GalNAc + Type-2-H-Antigen <=> UDP + H+ + Type-2-A-antigen (rxn46855)
- UDP-GalNAc + Glycoprotein-L-serine-or-L-threonine <=> UDP + H+ + D-Gal-NAc--Glycoproteins (rxn46860, EC 2.4.1.41)
- (N-acetylgalactosaminyl)2-N,N'-diacetylbacillosaminyl-diphospho-di-trans,octa-cis-undecaprenol + 3 UDP-GalNAc <=> 3 UDP + 3 H+ + (N-acetylgalactosaminyl)5-N,N'-diacetylbacillosaminyl-diphospho-di-trans,octa-cis-undecaprenol (rxn48088, EC 2.4.1.292)
- GM3 + UDP-GalNAc <=> UDP + H+ + CPD-1100 (rxn48227)
- GalNAc-(Rib-ol)-P-Glc-AATGal-PP-undecaprenol + UDP-GalNAc <=> UDP + H+ + GalNAc-GalNAc-(Rib-ol)-P-Glc-AATGal-PP-undecaprenol (rxn48437)
- GM3 + UDP-GalNAc <=> UDP + H+ + GM2 (rxn48764)
- GM3 + UDP-GalNAc <=> UDP + H+ + beta-D-GalNAc-(1->4)-alpha-Neu5Ac-(2->3)-beta-D-Gal-(1->4)-beta-D-Glc-(1<->1)-Cer (rxn48843)
- N-Acetyl-beta-D-glucosaminyl-glycopeptide + UDP-GalNAc <=> UDP + H+ + an N-acetyl-beta-D-galactosaminyl-(1->4)-N-acetyl-beta-D-glucosaminyl derivative (rxn49353)
- UDP-GalNAc + 3-O-(beta-D-GlcA-(1->3)-beta-D-GalNAc-(1->4)-beta-D-GlcA-(1->3)-beta-D-Gal-(1->3)-beta-D-Gal-(1->4)-beta-D-Xyl)-L-seryl-[protein] <=> UDP + H+ + 3-O-(beta-D-GalNAc-(1->4)-beta-D-GlcA-(1->3)-beta-D-GalNAc-(1->4)-beta-D-GlcA-(1->3)-beta-D-Gal-(1->3)-beta-D-Gal-(1->4)-beta-D-Xyl)-L-seryl-[protein] (rxn49371)
- Globoside + UDP-GalNAc <=> UDP + H+ + globoside Forssman (d18:1(4E)) (rxn49461)
- UDP-GalNAc + 3-O-(beta-D-GlcA-(1->3)-beta-D-Gal-(1->3)-beta-D-Gal-(1->4)-beta-D-Xyl)-L-seryl-[protein] <=> UDP + H+ + 3-O-(beta-D-GalNAc-(1->4)-beta-D-GlcA-(1->3)-beta-D-Gal-(1->3)-beta-D-Gal-(1->4)-beta-D-Xyl)-L-seryl-[protein] (rxn49550)
- UDP-GalNAc + L-seryl-[protein] <=> UDP + H+ + 3-O-[N-acetyl-alpha-D-galactosaminyl]-L-seryl-[protein] (rxn49582)
- H2O + UDP-GalNAc => 2 H+ + UMP + N-Acetyl-D-galactosamine 1-phosphate (rxn49912)
- (N-acetylgalactosaminyl)2-N,N'-diacetylbacillosaminyl-diphospho-di-trans,octa-cis-undecaprenol + 3 UDP-GalNAc <=> 3 UDP + 3 H+ + [alpha-D-GalNAc-(1->4)]4-alpha-D-GalNAc-(1->3)-alpha-D-diNAcBac-tri-trans,hepta-cis-undecaprenyl diphosphate (rxn50280)
- 3-O-[N-Acetyl-beta-D-glucosaminyl-(1->4)-alpha-D-mannosyl]-L-threonyl-[protein] + UDP-GalNAc <=> UDP + H+ + 3-O-[beta-D-GalNAc-(1->3)-beta-D-GlcNAc-(1->4)-alpha-D-Man]-L-Thr-[protein] (rxn50698)
- UDP-GalNAc + ganglioside GM3 <=> UDP + H+ + ganglioside GM2 (rxn51692)
- UDP-GalNAc + ganglioside GD3 <=> UDP + H+ + ganglioside GD2 (rxn51693)
- UDP-GalNAc + ganglioside GD1a <=> UDP + H+ + ganglioside GalNAc-GD1a (rxn51694)
- UDP-GalNAc + alpha-N-glycoloylneuraminosyl-(2->3)-beta-D-galactosyl-(1->4)-N-acetyl-beta-D-glucosaminyl-(1->3)-beta-D-galactosyl-(1->4)-beta-D-glucosyl-(1<->1')-ceramide <=> UDP + H+ + N-acetyl-beta-D-galactosaminyl-(1->4)-[alpha-N-glycoloylneuraminosyl-(2->3)]-beta-D-galactosyl-(1->4)-N-acetyl-beta-D-glucosaminyl-(1->3)-beta-D-galactosyl-(1->4)-beta-D-glucosyl-(1<->1')-ceramide (rxn51700)
- UDP-GalNAc + globoside NOR1 (d18:1(4E)) <=> UDP + H+ + globoside NORint (d18:1(4E)) (rxn52063)
- LacCer + UDP-GalNAc <=> UDP + H+ + GA2 (rxn52470)
- UDP-GalNAc + L-threonyl-[protein] <=> UDP + H+ + 3-O-[N-acetyl-alpha-D-galactosaminyl]-L-threonyl-[protein] (rxn53309)
- UDP-GalNAc + 3-O-(beta-D-GlcA-(1->3)-[beta-D-GalNAc-(1->4)-beta-D-GlcA-(1->3)](n)-beta-D-GalNAc-(1->4)-beta-D-GlcA-(1->3)-beta-D-Gal-(1->3)-beta-D-Gal-(1->4)-beta-D-Xyl)-L-seryl-[protein] <=> UDP + H+ + 3-O-([beta-D-GalNAc-(1->4)-beta-D-GlcA-(1->3)](n+1)-beta-D-GalNAc-(1->4)-beta-D-GlcA-(1->3)-beta-D-Gal-(1->3)-beta-D-Gal-(1->4)-beta-D-Xyl)-L-seryl-[protein] (rxn53806)
- UDP-GalNAc + globoside NOR1 <=> UDP + H+ + globoside NORint (rxn53925)
- UDP-GalNAc + globoside Gb4Cer <=> UDP + H+ + globoside IV3GalNAc-Gb4Cer (rxn54122)
- UDP-GalNAc + globoside Gb3Cer <=> UDP + H+ + globoside Gb4Cer (rxn54124)
- UDP-GalNAc + beta-D-galactosyl-(1->4)-beta-D-glucosyl-(1<->1)-ceramide <=> UDP + H+ + N-acetyl-beta-D-galactosaminyl-(1->4)-beta-D-galactosyl-(1->4)-beta-D-glucosyl-(1<->1')-ceramide (rxn55272)
- UDP-GalNAc + alpha-L-Rha-(1->3)-alpha-D-GlcNAc6Ac-PP-Und <=> UDP + H+ + beta-D-GalNAc-(1->4)-alpha-L-Rha-(1->3)-alpha-D-GlcNAc6Ac-PP-Und (rxn57124)
- UDP-GalNAc + beta-D-Man-(1->4)-beta-D-Glc-(1->3)-alpha-D-GalNAc-PP-Und <=> UDP + H+ + alpha-D-GalNAc-(1->3)-beta-D-Man-(1->4)-beta-D-Glc-(1->3)-alpha-D-GalNAc-PP-Und (rxn58162)
- UDP-GalNAc + alpha-L-Rha-(1->4)-alpha-D-GlcNAc-(1->4)-beta-D-Gal-(1->3)-GalNAc-PP-Und <=> UDP + H+ + beta-D-GalNAc-(1->3)-alpha-L-Rha-(1->4)-alpha-D-GlcNAc-(1->4)-beta-D-Gal-(1->3)-GalNAc-PP-Und (rxn59125)
- UDP-GalNAc + alpha-L-Rha-(1->3)-alpha-D-GlcNAc-PP-Und <=> UDP + H+ + beta-D-GalNAc-(1->4)-alpha-L-Rha-(1->3)-alpha-D-GlcNAc-PP-undecaprenol (rxn59477)
- UDP-GalNAc + alpha-D-Gal-(1->3)-alpha-D-GalNAc-PP-Und <=> UDP + H+ + beta-D-GalNAc-(1->4)-alpha-D-Gal-(1->3)-alpha-D-GalNAc-PP-Und (rxn59709)
- UDP-GalNAc + alpha-D-Gal-(1->4)-beta-D-Gal-(1->3)-alpha-D-GalNAc-diphospho-ditrans,octacis-undecaprenol <=> UDP + H+ + beta-D-GalNAc-(1->3)-alpha-D-Gal-(1->4)-beta-D-Gal-(1->3)-alpha-D-GalNAc-PP-Und (rxn59777)
- UDP-GalNAc + alpha-L-Rha-(1->4)-alpha-D-Glc-(1->4)-beta-D-Gal-(1->3)-GalNAc-PP-Und <=> UDP + H+ + beta-D-GalNAc-(1->3)-alpha-L-Rha-(1->4)-alpha-D-Glc-(1->4)-beta-D-Gal-(1->3)-GalNAc-PP-Und (rxn59855)
- UDP-GalNAc + alpha-D-Man-(1->3)-alpha-L-Fuc-(1->3)-alpha-D-GalNAc-PP-Und <=> UDP + H+ + alpha-D-GalNAc-(1->6)-alpha-D-Man-(1->3)-alpha-L-Fuc-(1->3)-alpha-D-GalNAc-PP-Und (rxn60079)
- Undecaprenyl diphospho N-acetyl-glucosamine + UDP-GalNAc <=> UDP + H+ + alpha-D-GalNAc-(1->3)-alpha-D-GlcNAc-PP-Und (rxn60095)
- UDP-GalNAc + Protein-L-serine-or-L-threonine <=> UDP + H+ + D-Gal-NAc--Glycoproteins (rxn60248)